Formaldehyde (cpd00055) in ModelSEED biochemistry

formula CH2O, charge 0, mass 30.0; SMILES C=O; InChIKey WSFSSNUMVMOOMR-UHFFFAOYSA-N

Synonyms: FORMALIN; Formaldehyd; Formalin; Methanal; Methylene oxide; Oxomethane; Oxomethylene; formalin

KEGG C00067; MetaCyc FORMALDEHYDE; ChEBI 16842; BiGG fald

Formed in:
- H2O2 + Methanol => 2 H2O + Formaldehyde (rxn00427, EC 1.11.1.21, 1.11.1.6)
- NAD + Methanol <=> NADH + Formaldehyde + H+ (rxn00430, EC 1.1.1.244)
- H2O + Methanamine <=> NH3 + Formaldehyde + 2 H+ (rxn00431, EC 1.4.99.3)
- O2 + Methanol => H2O2 + Formaldehyde (rxn00432, EC 1.1.3.13)
- H2O + O2 + Sarcosine => H2O2 + Glycine + Formaldehyde (rxn00433, EC 1.5.3.1)
- H2O + O2 + N6-Methyl-L-lysine => H2O2 + L-Lysine + Formaldehyde (rxn00434, EC 1.5.3.4)
- Erythrulose 1-phosphate <=> Formaldehyde + Glycerone-phosphate (rxn00746, EC 4.1.2.2)
- Pyrroloquinoline-quinone + Methanol <=> Formaldehyde + PQQH2 (rxn00847, EC 1.1.99.8)
- 2-Dehydropantoate <=> Formaldehyde + 3-Methyl-2-oxobutanoate (rxn00905, EC 2.1.2.11, 4.1.2.12)
- H2O + O2 + Dimethylglycine => H2O2 + Formaldehyde + Sarcosine (rxn01141, EC 1.5.3.10)
- H2O + O2 + MTTL => H2O2 + Formaldehyde + H+ + H2S (rxn01350, EC 1.8.3.4)
- Formate + Cytochrome c <=> Formaldehyde + Cytochrome c2+ (rxn01796, EC 1.1.99.8)
- H+ + (CH3)3NO => Formaldehyde + (CH3)2NH (rxn01818, EC 4.1.2.32)
- N,N-Dimethylaniline N-oxide => Formaldehyde + N-Methylaniline (rxn02399, EC 4.1.2.24)
- NADH + O2 + H+ + Vanillate => H2O + NAD + Formaldehyde + Protocatechuate (rxn03586, EC 1.14.13.82)
- H2O + O2 + Methanamine => NH3 + H2O2 + Formaldehyde (rxn04140, EC 1.4.3.21)
- H2O + N-Methyl-L-glutamate + A <=> L-Glutamate + Formaldehyde + AH2 (rxn05869, EC 1.5.99.5)
- H2O + Sarcosine + A <=> Glycine + Formaldehyde + AH2 (rxn05870, EC 1.5.8.3, 1.5.99.1)
- H2O + O2 + N-Methyl-L-amino acid <=> H2O2 + Formaldehyde + L-Amino acid (rxn05954, EC 1.5.3.2)
- O2 + 4-Anisic acid + AH2 <=> H2O + Formaldehyde + 4-Hydroxybenzoate + A (rxn05960, EC 1.14.99.15)
- H2O + Dimethylglycine + A <=> Formaldehyde + Sarcosine + AH2 (rxn06017, EC 1.5.8.4)
- H2O + (CH3)2NH + Electron-transferring flavoprotein <=> Formaldehyde + Methanamine + Reduced electron-transferring flavoprotein (rxn06020, EC 1.5.8.1)
- H2O + (CH3)3N + Electron-transferring flavoprotein <=> Formaldehyde + (CH3)2NH + Reduced electron-transferring flavoprotein (rxn06177, EC 1.5.8.2)
- NADPH + O2 + H+ + Caffeine => H2O + NADP + Formaldehyde + Paraxanthine (rxn07729, EC 1.13.12.-, 1.14.13.179)
- NADH + O2 + H+ + Caffeine => H2O + NAD + Formaldehyde + Paraxanthine (rxn07744, EC 1.13.12.-)
- NADH + O2 + H+ + Caffeine => H2O + NAD + Formaldehyde + Theobromine (rxn07745, EC 1.13.12.-, 1.14.13.178)
- NADPH + O2 + H+ + Caffeine => H2O + NADP + Formaldehyde + Theobromine (rxn07746, EC 1.13.12.-)
- NADH + O2 + H+ + Paraxanthine => H2O + NAD + Formaldehyde + 7-Methylxanthine (rxn07747, EC 1.13.12.-)
- NADPH + O2 + H+ + Paraxanthine => H2O + NADP + Formaldehyde + 7-Methylxanthine (rxn07748, EC 1.13.12.-)
- NADH + O2 + H+ + Paraxanthine => H2O + NAD + Formaldehyde + 1-Methylxanthine (rxn07749, EC 1.13.12.-)
- NADPH + O2 + H+ + Paraxanthine => H2O + NADP + Formaldehyde + 1-Methylxanthine (rxn07750, EC 1.13.12.-)
- NADH + O2 + H+ + Theobromine => H2O + NAD + Formaldehyde + 7-Methylxanthine (rxn07751, EC 1.13.12.-)
- NADPH + O2 + H+ + Theobromine => H2O + NADP + Formaldehyde + 7-Methylxanthine (rxn07752, EC 1.13.12.-)
- NADH + O2 + H+ + Theobromine => H2O + NAD + Formaldehyde + 3-Methylxanthine (rxn07753, EC 1.13.12.-)
- NADPH + O2 + H+ + Theobromine => H2O + NADP + Formaldehyde + 3-Methylxanthine (rxn07754, EC 1.13.12.-)
- NADH + O2 + H+ + 7-Methylxanthine => H2O + NAD + Formaldehyde + XAN (rxn07755, EC 1.14.13.128)
- NADPH + O2 + H+ + 7-Methylxanthine => H2O + NADP + Formaldehyde + XAN (rxn07756, EC 1.14.13.128)
- NADH + O2 + H+ + 3-Methylxanthine => H2O + NAD + Formaldehyde + XAN (rxn07757, EC 1.13.12.-)
- NADPH + O2 + H+ + 3-Methylxanthine => H2O + NADP + Formaldehyde + XAN (rxn07758, EC 1.13.12.-)
- NADH + O2 + H+ + 1-Methylxanthine => H2O + NAD + Formaldehyde + XAN (rxn07759, EC 1.13.12.-)
- NADPH + O2 + H+ + 1-Methylxanthine => H2O + NADP + Formaldehyde + XAN (rxn07760, EC 1.13.12.-)
- NADH + O2 + H+ + Caffeine => H2O + NAD + Formaldehyde + Theophylline (rxn07761, EC 1.13.12.-)
- NADPH + O2 + H+ + Caffeine => H2O + NADP + Formaldehyde + Theophylline (rxn07762, EC 1.13.12.-)
- NADH + O2 + H+ + Theophylline => H2O + NAD + Formaldehyde + 3-Methylxanthine (rxn07763, EC 1.13.12.-)
- NADPH + O2 + H+ + Theophylline => H2O + NADP + Formaldehyde + 3-Methylxanthine (rxn07764, EC 1.13.12.-)
- NADH + O2 + H+ + Theophylline => H2O + NAD + Formaldehyde + 1-Methylxanthine (rxn07765, EC 1.13.12.-)
- NADPH + O2 + H+ + Theophylline => H2O + NADP + Formaldehyde + 1-Methylxanthine (rxn07766, EC 1.13.12.-)
- Formaldehyde [inside] <=> Formaldehyde [outside] (rxn08461)
- O2 + FMNH2 + methanesulfonate => H2O + FMN + Formaldehyde + Sulfite (rxn08468, EC 1.14.14.34)
- H2O + O2 + N-Methyltryptophan <=> H2O2 + Formaldehyde + L-Tryptophan (rxn08965, EC 1.5.3.2)
- O2 + Codeine + Reduced flavoprotein <=> H2O + Formaldehyde + Oxidized flavoprotein + Norcodeine (rxn12031, EC 1.14.14.1)
- O2 + Morphine + Reduced flavoprotein <=> H2O + Formaldehyde + Normorphine + Oxidized flavoprotein (rxn12032, EC 1.14.14.1)
- H2O + FAD + Dimethylglycine <=> Formaldehyde + Sarcosine + FADH2 (rxn12739, EC 1.5.99.2)
- H2O + Methanamine + A <=> NH3 + Formaldehyde + AH2 (rxn13964, EC 1.4.9.1)
- 2 Cytochrome c3+ + Methanol <=> Formaldehyde + 2 Cytochrome c2+ (rxn14207, EC 1.1.2.7)
- NADPH + O2 + H+ + 5,5'-Dehydrodivanillate => H2O + NADP + Formaldehyde + 2,2',3-Trihydroxy-3'-methoxy-5,5'-dicarboxybiphenyl (rxn16135)
- O2 + 2-Oxoglutarate + Codeine => CO2 + Succinate + Formaldehyde + Morphine (rxn16239, EC 1.14.11.32)
- 4-[(Hydroxymethyl)nitrosoamino]-1-(3-pyridinyl)-1-butanone <=> Formaldehyde + 4-(Nitrosoamino)-1-(3-pyridinyl)-1-butanone (rxn16268)
- alpha-[3-[(Hydroxymethyl)nitrosoamino]propyl]-3-pyridinemethanol <=> Formaldehyde + alpha-[3-(Nitrosoamino)propyl]-3-pyridinemethanol (rxn16269)
- O2 + 2-Oxoglutarate + Protein N6,N6-dimethyl-L-lysine <=> CO2 + Succinate + Formaldehyde + Protein N6-methyl-L-lysine (rxn16352, EC 1.14.11.27)
- O2 + 2-Oxoglutarate + Protein N6-methyl-L-lysine <=> CO2 + Succinate + Formaldehyde + Protein lysine (rxn16353, EC 1.14.11.27)
- NADH + O2 + H+ + methanesulfonate => H2O + NAD + Formaldehyde + Sulfite (rxn16355, EC 1.14.13.111)
- Methanol + N,N-Dimethyl-4-nitrosoaniline <=> Formaldehyde + 4-(Hydroxylamino)-N,N-dimethylaniline (rxn16397, EC 1.1.99.37)
- NADH + O2 + H+ + Methyl sulfide => H2O + NAD + Formaldehyde + MTTL (rxn16628, EC 1.14.13.131)
- O2 + 4-Anisic acid + Donor-H2 <=> H2O + Formaldehyde + 4-Hydroxybenzoate + Acceptor (rxn17130, EC 1.14.99.15)
- H2O + (CH3)2NH + ETF-Oxidized <=> Formaldehyde + Methanamine + ETF-Reduced (rxn17252, EC 1.5.8.1)
- H2O + (CH3)3N + ETF-Oxidized <=> Formaldehyde + (CH3)2NH + ETF-Reduced (rxn17253, EC 1.5.8.2)
- H2O + Dimethylglycine + ETF-Oxidized <=> Formaldehyde + Sarcosine + ETF-Reduced (rxn19567, EC 1.5.8.4)
- H2O + N-Methyl-L-glutamate + Acceptor <=> L-Glutamate + Formaldehyde + Donor-H2 (rxn20200, EC 1.5.99.5)
- H2O + O2 + N-Methyl-L-Amino-Acids <=> H2O2 + Formaldehyde + L-Amino-Acids (rxn20236, EC 1.5.3.2)
- NADH + O2 + H+ + 5,5'-Dehydrodivanillate => H2O + NAD + Formaldehyde + 2,2',3-Trihydroxy-3'-methoxy-5,5'-dicarboxybiphenyl (rxn21200)
- O2 + Melatonin + Reduced-Flavoproteins <=> H2O + Formaldehyde + H+ + N-Acetylserotonin + Oxidized-Flavoproteins (rxn21358, EC 1.14.14.1)
- O2 + H+ + 7-Methylxanthine + NADH-P-OR-NOP <=> H2O + Formaldehyde + XAN + NAD-P-OR-NOP (rxn21901, EC 1.14.13.128)
- O2 + 2-Oxoglutarate + Methylated-DNA-Bases <=> CO2 + Succinate + Formaldehyde + H+ + Nucleobases-in-DNA (rxn22814, EC 1.14.11.33)
- O2 + H+ + 1-Methylxanthine + NADH-P-OR-NOP <=> H2O + Formaldehyde + XAN + NAD-P-OR-NOP (rxn22941, EC 1.14.13.178)
- O2 + H+ + Theophylline + NADH-P-OR-NOP <=> H2O + Formaldehyde + 1-Methylxanthine + NAD-P-OR-NOP (rxn22958)
- NADPH + O2 + H+ + (CH3)2NH => H2O + NADP + Formaldehyde + Methanamine (rxn23235, EC 1.14.13.-, 1.14.13.238)
- H2O + O2 + 4-Methylaminobutyrate => H2O2 + Formaldehyde + GABA (rxn23355, EC 1.5.3.-, 1.5.3.19)
- 2 O2 + 2 2-Oxoglutarate + Protein N6,N6-dimethyl-L-lysine <=> 2 CO2 + 2 Succinate + 2 Formaldehyde + Protein-L-lysine (rxn23450, EC 1.14.11.27)
- H2O + Methanamine + Oxidized-Amicyanins <=> NH3 + Formaldehyde + 2 H+ + Reduced-Amicyanins (rxn23809, EC 1.4.9.1)
- Methanol + 2 Cytochromes-CL-Ox <=> Formaldehyde + 2 H+ + 2 Cytochromes-CL-Red (rxn23811, EC 1.1.2.7, 1.1.2.e)
- NADPH + O2 + Acetol => H2O + NADP + Acetate + Formaldehyde (rxn25048, EC 1.14.13.M34)
- O2 + 2-Oxoglutarate + Protein N6-methyl-L-lysine <=> CO2 + Succinate + Formaldehyde + Protein-L-lysine (rxn25057)
- O2 + FMNH2 + Dimethyl sulfone => FMN + Formaldehyde + 3 H+ + methanesulfonate (rxn25828)
- O2 + 2-Oxoglutarate + N1-methyladenine => CO2 + Succinate + Formaldehyde + H+ + Adenine (rxn26485, EC 1.14.11.33)
- O2 + 2-Oxoglutarate + N3-methylcytosine => CO2 + Succinate + Formaldehyde + Cytosine (rxn26486, EC 1.14.11.33)
- H2O + Sarcosine + ETF-Oxidized <=> Glycine + Formaldehyde + ETF-Reduced (rxn27099, EC 1.5.8.3)
- H2O + (CH3)2NH + Oxidized-Flavoproteins <=> Formaldehyde + 2 H+ + Methanamine + Reduced electron-transferring flavoprotein (rxn33159, EC 1.5.8.1)
- H2O + (CH3)3N + Oxidized-Flavoproteins <=> Formaldehyde + 2 H+ + (CH3)2NH + Reduced electron-transferring flavoprotein (rxn33163, EC 1.5.8.2)
- NADP + Methanol <=> NADPH + Formaldehyde + H+ (rxn36320, EC 1.1.1.71)
- Glyoxalate + H+ <=> CO2 + Formaldehyde (rxn38911, EC 4.1.1.1)
- H2O + Methanamine + 2 Amicyanin <=> NH3 + Formaldehyde + 2 H+ + 2 Reduced amicyanin (rxn39269)
- H2O + Sarcosine + Electron-transferring flavoprotein <=> Glycine + Formaldehyde + Reduced electron-transferring flavoprotein (rxn39270)
- Methanol + 2 Cytochrome cL <=> Formaldehyde + 2 H+ + 2 Reduced cytochrome cL (rxn39283)
- H2O + Dimethylglycine + Electron-transferring flavoprotein <=> Formaldehyde + Sarcosine + Reduced electron-transferring flavoprotein (rxn39304)
- O2 + 2-Oxoglutarate + Oripavine => CO2 + Succinate + Formaldehyde + Morphinone (rxn39413)
- O2 + 2-Oxoglutarate + Thebaine => CO2 + Succinate + Formaldehyde + Neopinone (rxn39484, EC 1.14.11.31)
- O2 + 2-Oxoglutarate + Thebaine => CO2 + Succinate + Formaldehyde + Oripavine (rxn39485, EC 1.14.11.32)
- 2 O2 + 2 2-Oxoglutarate + Protein N6,N6-dimethyl-L-lysine <=> 2 CO2 + 2 Succinate + 2 Formaldehyde + Protein lysine (rxn39987)
- 2 O2 + 2 FMNH2 + Dimethyl sulfone => 2 H2O + 2 FMN + Formaldehyde + H+ + methanesulfonate (rxn40080)
- O2 + H+ + Caffeine + NADH-P-OR-NOP <=> H2O + Formaldehyde + Paraxanthine + NAD-P-OR-NOP (rxn40540, EC 1.14.13.179)
- H2O + Nicotine + Acceptor <=> Formaldehyde + Nornicotine + Donor-H2 (rxn40542)
- O2 + 2-Oxoglutarate + 23S-rRNA-N6-methyladenine1618 <=> CO2 + Succinate + Formaldehyde + 16S-rRNA-adenine1408 (rxn40667, EC 1.14.11.53)
- O2 + 2-Oxoglutarate + 1-methyl-dATP => CO2 + Succinate + Formaldehyde + H+ + dATP (rxn40936, EC 1.14.11.33)
- 2 indole-3-carbinol <=> H2O + Formaldehyde + 3,3'-diindolylmethane (rxn41489)
- O2 + H+ + 3-Methylxanthine + NADH-P-OR-NOP <=> H2O + Formaldehyde + XAN + NAD-P-OR-NOP (rxn42064)
- tert-butoxymethanol => Formaldehyde + 2-methyl-2-propanol (rxn42074)
- O2 + H+ + Stachydrine + NADH-P-OR-NOP <=> H2O + Formaldehyde + monomethyl proline + NAD-P-OR-NOP (rxn42406)
- O2 + Kaempferide + Reduced flavin <=> H2O + Formaldehyde + H+ + Flavin + Kaempferol (rxn42434)
- O2 + 2-Oxoglutarate + an-Nsup1sup-methyladenine-in-DNA <=> CO2 + Succinate + Formaldehyde + H+ + DNA-Adenines (rxn42435)
- L-Tyrosine + D-Ribulose5-phosphate => H2O + Phosphate + Formaldehyde + H+ + Acetol + (2S)-3-(4-hydroxyphenyl)-2-isocyanopropanoate (rxn42764, EC 4.1.99.24)
- L-Tryptophan + D-Ribulose5-phosphate => H2O + Phosphate + Formaldehyde + H+ + Acetol + (2S)-3-(1H-indol-3-yl)-2-isocyanopropanoate (rxn42838, EC 4.1.99.25)
- H2O + O2 + Abrine => H2O2 + Formaldehyde + L-Tryptophan (rxn43012, EC 1.5.3.2)
- O2 + H+ + Theobromine + NADH-P-OR-NOP <=> H2O + Formaldehyde + 7-Methylxanthine + NAD-P-OR-NOP (rxn43164)
- O2 + Tamarixetin + Reduced flavin <=> H2O + Formaldehyde + Quercetin + Flavin (rxn43359)
- 4 O2 + Heme + 2 H+ + 5 Donor-H2 <=> 4 H2O + Formaldehyde + Fe+2 + 5 Acceptor + 10-oxo-delta-bilirubin (rxn43821, EC 1.14.99.48)
- H2O + O2 + monomethyl proline => H2O2 + Formaldehyde + L-Proline (rxn44039, EC 1.5.3.-)
- O2 + H+ + Theophylline + NADH-P-OR-NOP <=> H2O + Formaldehyde + 3-Methylxanthine + NAD-P-OR-NOP (rxn44199)
- O2 + 2-Oxoglutarate + an-Nsup3sup-methylcytosine-in-DNA <=> CO2 + Succinate + Formaldehyde + H+ + DNA-Cytosines (rxn44331)
- NADPH + O2 + H+ + Colcemid => H2O + NADP + Formaldehyde + Deacetylcolchicine (rxn44719)
- Methanol + Acceptor <=> Formaldehyde + Donor-H2 (rxn44933, EC 1.1.99.37)
- O2 + H+ + Paraxanthine + NADH-P-OR-NOP <=> H2O + Formaldehyde + 7-Methylxanthine + NAD-P-OR-NOP (rxn44936)
- H2O + Methanamine + 2 Oxidized-Amicyanins <=> NH3 + Formaldehyde + 2 H+ + 2 Reduced-Amicyanins (rxn45002, EC 1.4.9.1)
- 4 O2 + Heme + 2 H+ + 5 Donor-H2 <=> 4 H2O + Formaldehyde + Fe+2 + 5 Acceptor + 10-oxo-beta-bilirubin (rxn45308)
- O2 + FMNH2 + Dimethyl sulfone => H2O + FMN + Formaldehyde + H+ + methanesulfinate (rxn45564, EC 1.14.14.35)
- O2 + Caffeine + Reduced flavin <=> H2O + Formaldehyde + H+ + Paraxanthine + Flavin (rxn45808)
- O2 + H+ + Caffeine + NADH-P-OR-NOP <=> H2O + Formaldehyde + Theobromine + NAD-P-OR-NOP (rxn46029)
- O2 + 2-Oxoglutarate + 1-methyl-dAMP => CO2 + Succinate + Formaldehyde + H+ + dAMP (rxn46090)
- O2 + H+ + NADH-P-OR-NOP + (4'R)-11'-hydroxy-10'-methoxy-5'-azaspiro[cyclohexane-1,2'-tricyclo[6.3.1.04,12]dodecane]-'(12'),2,5,8',10'-pentaen-4-one <=> H2O + Formaldehyde + NAD-P-OR-NOP + (4'R)-10',11'-dihydroxy-5'-azaspiro[cyclohexane-1,2'-tricyclo[6.3.1.04,12]dodecane]-'(12'),2,5,8',10'-pentaen-4-one (rxn46347)
- hydroxymethylene acetate => Acetate + Formaldehyde + H+ (rxn46409)
- O2 + Pisatin + Reduced flavin <=> H2O + Formaldehyde + H+ + Flavin + (+)-6a-Hydroxymaackiain (rxn46685)
- O2 + 2-Oxoglutarate + tRNA containing N1-methyladenine <=> CO2 + Succinate + Formaldehyde + H+ + 16S-rRNA-adenine1408 (rxn47067, EC 1.14.11.54)
- H2O + O2 + N-Methyl-L-amino acid <=> H2O2 + Formaldehyde + L-Amino-Acids (rxn47104)
- O2 + 2-Oxoglutarate + Gardenin B => CO2 + Succinate + Formaldehyde + H+ + Nevadensin (rxn47223)
- O2 + 2-Oxoglutarate + DNA-6-Methyl-Amino-Purines <=> CO2 + Succinate + Formaldehyde + DNA-Adenines (rxn47346, EC 1.14.11.51)
- O2 + 2-Oxoglutarate + 4H-1-benzopyran-4-one, 5,8-dihydroxy-6,7-dimethoxy-2-(4-methoxyphenyl)- => CO2 + Succinate + Formaldehyde + H+ + 4H-1-benzopyran-4-one, 5,7,8-trihydroxy-6-methoxy-2-(4-methoxyphenyl)- (rxn47762)
- O2 + Melatonin + Reduced flavin <=> H2O + Formaldehyde + H+ + N-Acetylserotonin + Flavin (rxn48445)
- H2O + H+ + (CH3)2NH + oxidized [electron-transfer flavoprotein] <=> Formaldehyde + Methanamine + Reduced electron-transferring flavoprotein (rxn48604)
- O2 + 2-Oxoglutarate + N(6)-methyl-L-lysyl(36)-[histone H3] <=> CO2 + Succinate + Formaldehyde + L-lysyl(36)-[histone H3] (rxn48646)
- H2O + H+ + (CH3)3N + oxidized [electron-transfer flavoprotein] <=> Formaldehyde + (CH3)2NH + Reduced electron-transferring flavoprotein (rxn48716)
- O2 + 2 H+ + 4-Anisic acid + Donor-H2 <=> H2O + Formaldehyde + 4-Hydroxybenzoate + Sulfur-Acceptors (rxn49214)
- NADPH + O2 + H+ + Stachydrine <=> H2O + NADP + Formaldehyde + monomethyl proline (rxn49276)
- O2 + 2-Oxoglutarate + N(6),N(6)-dimethyl-L-lysyl(36)-[histone H3] <=> CO2 + Succinate + Formaldehyde + N(6)-methyl-L-lysyl(36)-[histone H3] (rxn49432)
- H2O + N-Methyl-L-glutamate + Sulfur-Acceptors <=> L-Glutamate + Formaldehyde + 2 H+ + Donor-H2 (rxn49488)
- O2 + 2-Oxoglutarate + a methylated nucleobase within DNA <=> CO2 + Succinate + Formaldehyde + a nucleobase within DNA (rxn49946)
- H2O + Sulfur-Acceptors + N(6),N(6)-dimethyl-L-lysyl-[protein] <=> Formaldehyde + Donor-H2 + N(6)-methyl-L-lysyl-[protein] (rxn50189)
- Methanol + Sulfur-Acceptors <=> Formaldehyde + 2 H+ + Donor-H2 (rxn50210)
- 4 O2 + Heme + 12 H+ + 5 Donor-H2 <=> 4 H2O + Formaldehyde + Fe+2 + 5 Sulfur-Acceptors + 5-Oxo-delta-bilirubin (rxn50596)
- 4 O2 + Heme + 12 H+ + 5 Donor-H2 <=> 4 H2O + Formaldehyde + Fe+2 + 5 Sulfur-Acceptors + 15-Oxo-beta-bilirubin (rxn50638)
- 2 O2 + 2 2-Oxoglutarate + N(6),N(6)-dimethyl-L-lysyl(36)-[histone H3] <=> 2 CO2 + 2 Succinate + 2 Formaldehyde + L-lysyl(36)-[histone H3] (rxn51479)
- O2 + 2-Oxoglutarate + an N(1)-methyladenosine in mRNA <=> CO2 + Succinate + Formaldehyde + an adenosine in mRNA (rxn52812)
- O2 + 2-Oxoglutarate + an N(6)-methyladenosine in mRNA <=> CO2 + Succinate + Formaldehyde + an adenosine in mRNA (rxn52813)
- O2 + 2-Oxoglutarate + an N(6)-methyl-2'-deoxyadenosine in DNA <=> CO2 + Succinate + Formaldehyde + a 2'-deoxyadenosine in DNA (rxn52814)
- Methanol + 2 Fe(III)-[cytochrome cL] <=> Formaldehyde + 2 H+ + 2 Fe(II)-[cytochrome cL] (rxn53060)
- O2 + 2-Oxoglutarate + an N(1)-methyladenosine in tRNA <=> CO2 + Succinate + Formaldehyde + an adenosine in tRNA (rxn53727)
- O2 + 2 H+ + Dicamba + 2 reduced [2Fe-2S]-[ferredoxin] <=> H2O + Formaldehyde + 3,6-dichlorosalicylate + 2 oxidized [2Fe-2S]-[ferredoxin] (rxn54200)
- O2 + Guaiacol + reduced [NADH--hemoprotein reductase] <=> H2O + Formaldehyde + H+ + Catechol + oxidized [NADH--hemoprotein reductase] (rxn54286)
- O2 + Anisole + reduced [NADH--hemoprotein reductase] <=> H2O + Formaldehyde + H+ + Phenol + oxidized [NADH--hemoprotein reductase] (rxn54287)
- O2 + 3-methoxycatechol + reduced [NADH--hemoprotein reductase] <=> H2O + Formaldehyde + H+ + Pyrogallol + oxidized [NADH--hemoprotein reductase] (rxn54288)
- O2 + 2-methylanisole + reduced [NADH--hemoprotein reductase] <=> H2O + Formaldehyde + H+ + o-Cresol + oxidized [NADH--hemoprotein reductase] (rxn54290)
- O2 + 2-Oxoglutarate + a 5'-end (N(7)-methyl 5'-triphosphoguanosine)-(N(6),2'-O-dimethyladenosine) in mRNA <=> CO2 + Succinate + Formaldehyde + a 5'-end (N(7)-methyl 5'-triphosphoguanosine)-(2'-O-methyladenosine) in mRNA (rxn54369)
- O2 + 2-Oxoglutarate + N(6)-methyladenosine in U6 snRNA <=> CO2 + Succinate + Formaldehyde + adenosine in U6 snRNA (rxn54370)
- O2 + 2-Oxoglutarate + a 5'-end (N(7)-methyl 5'-triphosphoguanosine)-(N(6),2'-O-dimethyladenosine) in U6 snRNA <=> CO2 + Succinate + Formaldehyde + a 5'-end (N(7)-methyl 5'-triphosphoguanosine)-(2'-O-methyladenosine) in U6 snRNA (rxn54371)
- 2 O2 + 2 2-Oxoglutarate + N(omega),N(omega)'-dimethyl-L-arginyl-[protein] <=> 2 CO2 + 2 Succinate + 2 Formaldehyde + L-Arginyl-protein (rxn54451)
- O2 + 2-Oxoglutarate + N(omega),N(omega)-dimethyl-L-arginyl-[protein] <=> CO2 + Succinate + Formaldehyde + N(omega)-methyl-L-arginyl-[protein] (rxn54452)
- O2 + 2-Oxoglutarate + N(omega)-methyl-L-arginyl-[protein] <=> CO2 + Succinate + Formaldehyde + L-Arginyl-protein (rxn54453)
- 2 O2 + 2 2-Oxoglutarate + N(omega),N(omega)-dimethyl-L-arginyl-[protein] <=> 2 CO2 + 2 Succinate + 2 Formaldehyde + L-Arginyl-protein (rxn54475)
- O2 + 2-Oxoglutarate + N(omega),N(omega)'-dimethyl-L-arginyl-[protein] <=> CO2 + Succinate + Formaldehyde + N(omega)-methyl-L-arginyl-[protein] (rxn54476)
- O2 + 2-Oxoglutarate + a 5'-end methyltriphosphate-guanosine-ribonucleotide-snRNA <=> CO2 + Succinate + Formaldehyde + H+ + a 5'-end triphospho-guanosine-ribonucleotide-snRNA (rxn54550)
- H2O + Sulfur-Acceptors + N(6)-methyl-L-lysyl-[protein] <=> Formaldehyde + Donor-H2 + L-lysyl-[protein] (rxn54635)
- O2 + 2 H+ + Donor-H2 + 4-chloro-L-lysine <=> H2O + NH3 + Formaldehyde + L-2-Amino-4-chloropent-4-enoate + Sulfur-Acceptors (rxn54753)
- 2 O2 + 2 2-Oxoglutarate + N(6),N(6)-dimethyl-L-lysyl(9)-[histone H3] <=> 2 CO2 + 2 Succinate + 2 Formaldehyde + L-lysyl(9)-[histone H3] (rxn54816)
- O2 + 2-Oxoglutarate + N(6),N(6)-dimethyl-L-lysyl(9)-[histone H3] <=> CO2 + Succinate + Formaldehyde + N(6)-methyl-L-lysyl(9)-[histone H3] (rxn54817)
- O2 + 2-Oxoglutarate + N(6)-methyl-L-lysyl(9)-[histone H3] <=> CO2 + Succinate + Formaldehyde + L-lysyl(9)-[histone H3] (rxn54818)
- 2 O2 + 2 2-Oxoglutarate + N(6),N(6),N(6)-trimethyl-L-lysyl(9)-[histone H3] <=> 2 CO2 + 2 Succinate + 2 Formaldehyde + N(6)-methyl-L-lysyl(9)-[histone H3] (rxn54819)
- O2 + 2-Oxoglutarate + N(6),N(6),N(6)-trimethyl-L-lysyl(9)-[histone H3] <=> CO2 + Succinate + Formaldehyde + N(6),N(6)-dimethyl-L-lysyl(9)-[histone H3] (rxn54820)
- 3 O2 + 3 2-Oxoglutarate + N(6),N(6),N(6)-trimethyl-L-lysyl(4)-[histone H3] <=> 3 CO2 + 3 Succinate + 3 Formaldehyde + L-lysyl(4)-[histone H3] (rxn54821)
- O2 + 2-Oxoglutarate + N(6),N(6),N(6)-trimethyl-L-lysyl(4)-[histone H3] <=> CO2 + Succinate + Formaldehyde + N(6),N(6)-dimethyl-L-lysyl(4)-[histone H3] (rxn54822)
- O2 + 2-Oxoglutarate + N(6),N(6)-dimethyl-L-lysyl(4)-[histone H3] <=> CO2 + Succinate + Formaldehyde + N(6)-methyl-L-lysyl(4)-[histone H3] (rxn54823)
- O2 + 2-Oxoglutarate + N(6)-methyl-L-lysyl(4)-[histone H3] <=> CO2 + Succinate + Formaldehyde + L-lysyl(4)-[histone H3] (rxn54824)
- 2 O2 + 2 2-Oxoglutarate + N(6),N(6),N(6)-trimethyl-L-lysyl(27)-[histone H3] <=> 2 CO2 + 2 Succinate + 2 Formaldehyde + N(6)-methyl-L-lysyl(27)-[histone H3] (rxn54825)
- O2 + 2-Oxoglutarate + N(6),N(6),N(6)-trimethyl-L-lysyl(27)-[histone H3] <=> CO2 + Succinate + Formaldehyde + N(6),N(6)-dimethyl-L-lysyl(27)-[histone H3] (rxn54826)
- O2 + 2-Oxoglutarate + N(6),N(6)-dimethyl-L-lysyl(27)-[histone H3] <=> CO2 + Succinate + Formaldehyde + N(6)-methyl-L-lysyl(27)-[histone H3] (rxn54827)
- 2 O2 + 2 2-Oxoglutarate + N(6),N(6),N(6)-trimethyl-L-lysyl(36)-[histone H3] <=> 2 CO2 + 2 Succinate + 2 Formaldehyde + N(6)-methyl-L-lysyl(36)-[histone H3] (rxn54828)
- O2 + 2-Oxoglutarate + N(6),N(6),N(6)-trimethyl-L-lysyl(36)-[histone H3] <=> CO2 + Succinate + Formaldehyde + N(6),N(6)-dimethyl-L-lysyl(36)-[histone H3] (rxn54829)
- 2 H2O + 2 Sulfur-Acceptors + N(6),N(6)-dimethyl-L-lysyl(4)-[histone H3] <=> 2 Formaldehyde + 2 Donor-H2 + L-lysyl(4)-[histone H3] (rxn54830)
- H2O + Sulfur-Acceptors + N(6),N(6)-dimethyl-L-lysyl(4)-[histone H3] <=> Formaldehyde + Donor-H2 + N(6)-methyl-L-lysyl(4)-[histone H3] (rxn54831)
- H2O + Sulfur-Acceptors + N(6)-methyl-L-lysyl(4)-[histone H3] <=> Formaldehyde + Donor-H2 + L-lysyl(4)-[histone H3] (rxn54833)
- O2 + 2-Oxoglutarate + an N(3)-methylcytidine in mRNA <=> CO2 + Succinate + Formaldehyde + a cytidine in mRNA (rxn54960)
- O2 + 2-Oxoglutarate + N(6)-methyl-L-lysyl-[protein] <=> CO2 + Succinate + Formaldehyde + L-lysyl-[protein] (rxn54961)
- NADH + O2 + H+ + Stachydrine <=> H2O + NAD + Formaldehyde + monomethyl proline (rxn55094)
- O2 + 2-Oxoglutarate + N(6),N(6)-dimethyl-L-lysyl-[protein] <=> CO2 + Succinate + Formaldehyde + N(6)-methyl-L-lysyl-[protein] (rxn55160)
- O2 + 2-Oxoglutarate + N(6),N(6),N(6)-trimethyl-L-lysyl-[protein] <=> CO2 + Succinate + Formaldehyde + N(6),N(6)-dimethyl-L-lysyl-[protein] (rxn55161)
- (S)-(+)-2-Amino-3-hydroxy-2-methylpropionic acid <=> L-Alanine + Formaldehyde (rxn55619)
- 2-ethyl-L-serine <=> Formaldehyde + (S)-2-Aminobutanoate (rxn55620)
- O2 + Deoxypodophyllotoxin + reduced [NADPH--hemoprotein reductase] <=> H2O + Formaldehyde + H+ + 4'-Demethyldeoxypodophyllotoxin + oxidized [NADPH--hemoprotein reductase] (rxn55895)
- O2 + 2 H+ + a 1,1-dimethyl-3-phenylurea + 2 reduced [2Fe-2S]-[ferredoxin] <=> H2O + Formaldehyde + a 1-methyl-3-phenylurea + 2 oxidized [2Fe-2S]-[ferredoxin] (rxn55942)
- O2 + 2 H+ + Isoproturon + 2 reduced [2Fe-2S]-[ferredoxin] <=> H2O + Formaldehyde + 1-methyl-3-[4-(propan-2-yl)phenyl]urea + 2 oxidized [2Fe-2S]-[ferredoxin] (rxn55943)
- O2 + 2 H+ + Chlorotoluron + 2 reduced [2Fe-2S]-[ferredoxin] <=> H2O + Formaldehyde + 3-(3-chloro-4-methylphenyl)-1-methylurea + 2 oxidized [2Fe-2S]-[ferredoxin] (rxn55944)
- O2 + 2 H+ + Dosanex + 2 reduced [2Fe-2S]-[ferredoxin] <=> H2O + Formaldehyde + 3-(3-chloro-4-methoxylphenyl)-1-methylurea + 2 oxidized [2Fe-2S]-[ferredoxin] (rxn55945)
- O2 + 2 H+ + Monuron + 2 reduced [2Fe-2S]-[ferredoxin] <=> H2O + Formaldehyde + 3-(4-chlorophenyl)-1-methylurea + 2 oxidized [2Fe-2S]-[ferredoxin] (rxn55946)
- O2 + 2 H+ + Diuron + 2 reduced [2Fe-2S]-[ferredoxin] <=> H2O + Formaldehyde + 3-(3,4-dichlorophenyl)-1-methylurea + 2 oxidized [2Fe-2S]-[ferredoxin] (rxn55947)
- O2 + 2 H+ + Fluometuron + 2 reduced [2Fe-2S]-[ferredoxin] <=> H2O + Formaldehyde + 3-[3-(trifluoromethyl)phenyl]-1-methylurea + 2 oxidized [2Fe-2S]-[ferredoxin] (rxn55948)
- O2 + 2 H+ + Fenuron + 2 reduced [2Fe-2S]-[ferredoxin] <=> H2O + Formaldehyde + 1-methyl-3-phenylurea + 2 oxidized [2Fe-2S]-[ferredoxin] (rxn55949)
- 2 O2 + 2 2-Oxoglutarate + N(6),N(6)-dimethyl-L-lysyl(27)-[histone H3] <=> 2 CO2 + 2 Succinate + 2 Formaldehyde + L-lysyl(27)-[histone H3] (rxn56399)
- O2 + 2-Oxoglutarate + N(6)-methyl-L-lysyl(20)-[histone H4] <=> CO2 + Succinate + Formaldehyde + L-lysyl(20)-[histone H4] (rxn56400)
- O2 + 2-Oxoglutarate + N(6)-methyl-L-lysyl(27)-[histone H3] <=> CO2 + Succinate + Formaldehyde + L-lysyl(27)-[histone H3] (rxn56407)
- O2 + 2-Oxoglutarate + an N(3)-methyl-2'-deoxycytidine in single-stranded DNA <=> CO2 + Succinate + Formaldehyde + H+ + a 2'-deoxycytidine in single-stranded DNA (rxn56919)
- O2 + 2-Oxoglutarate + an N(3)-methyl-2'-deoxycytidine in double-stranded DNA <=> CO2 + Succinate + Formaldehyde + H+ + a 2'-deoxycytidine in double-stranded DNA (rxn56920)
- O2 + 2-Oxoglutarate + an N(1)-methyl-2'-deoxyadenosine in double-stranded DNA <=> CO2 + Succinate + Formaldehyde + H+ + a 2'-deoxyadenosine in double-stranded DNA (rxn56921)
- O2 + 2-Oxoglutarate + an N(1)-methyl-2'-deoxyadenosine in single-stranded DNA <=> CO2 + Succinate + Formaldehyde + H+ + a 2'-deoxyadenosine in single-stranded DNA (rxn56922)
- O2 + 2-Oxoglutarate + CPD-8581 <=> CO2 + Succinate + Formaldehyde + BCCP-monomers (rxn57014)
- H2O + Sarcosine + 2 Oxidized-ferredoxins <=> Glycine + Formaldehyde + 2 H+ + 2 Reduced-ferredoxins (rxn57026)
- O2 + 2-Oxoglutarate + Protein-N-omega-dimethyl-arginine <=> CO2 + Succinate + Formaldehyde + Cytochrome-c-N-O-methyl-arginines (rxn57027)
- NADH + O2 + H+ + BET => H2O + NAD + Formaldehyde + Dimethylglycine (rxn57041)
- O2 + 2-Oxoglutarate + Protein N6,N6-dimethyl-L-lysine <=> CO2 + Succinate + Formaldehyde + CPD-8581 (rxn57167)
- O2 + 2 H+ + Fenuron + 2 Reduced-ferredoxins <=> H2O + Formaldehyde + 2 Oxidized-ferredoxins + 1-methyl-3-phenylurea (rxn57271)
- H2O + Acceptor + CPD-8581 <=> Formaldehyde + BCCP-monomers + Donor-H2 (rxn57557)
- O2 + 2 H+ + Monuron + 2 Reduced-ferredoxins <=> H2O + Formaldehyde + 2 Oxidized-ferredoxins + 3-(4-chlorophenyl)-1-methylurea (rxn57650)
- O2 + 2-Oxoglutarate + Rubisco-trimethylated-lysine <=> CO2 + Succinate + Formaldehyde + Protein N6,N6-dimethyl-L-lysine (rxn57839)
- O2 + Nicotine + Reduced flavin <=> H2O + Formaldehyde + H+ + Nornicotine + Flavin (rxn58419)
- 2 O2 + 2 2-Oxoglutarate + Protein-N-Nprime-omega-dimethyl-arginine <=> 2 CO2 + 2 Succinate + 2 Formaldehyde + Protein-L-Arginines (rxn58423)
- 2 O2 + 2 2-Oxoglutarate + Rubisco-trimethylated-lysine <=> 2 CO2 + 2 Succinate + 2 Formaldehyde + CPD-8581 (rxn58481)
- 2 O2 + 2 2-Oxoglutarate + Protein-N-omega-dimethyl-arginine <=> 2 CO2 + 2 Succinate + 2 Formaldehyde + Protein-L-Arginines (rxn58583)
- O2 + 2 H+ + Isoproturon + 2 Reduced-ferredoxins <=> H2O + Formaldehyde + 2 Oxidized-ferredoxins + 1-methyl-3-[4-(propan-2-yl)phenyl]urea (rxn58594)
- 2 O2 + 2 2-Oxoglutarate + Protein N6,N6-dimethyl-L-lysine <=> 2 CO2 + 2 Succinate + 2 Formaldehyde + BCCP-monomers (rxn58649)
- O2 + 2-Oxoglutarate + a 2-methylthiocytosine32 in tRNA <=> CO2 + Succinate + Formaldehyde + 2-Thiocytosine-32-In-tRNAs (rxn58694)
- H2O + Dimethylglycine + 2 Oxidized-ferredoxins <=> Formaldehyde + 2 H+ + Sarcosine + 2 Reduced-ferredoxins (rxn58748)
- 3 O2 + 3 2-Oxoglutarate + Rubisco-trimethylated-lysine <=> 3 CO2 + 3 Succinate + 3 Formaldehyde + BCCP-monomers (rxn58796)
- 2 H2O + Protein N6,N6-dimethyl-L-lysine + 2 Acceptor <=> 2 Formaldehyde + BCCP-monomers + 2 Donor-H2 (rxn58823)
- O2 + 2-Oxoglutarate + Protein-N-Nprime-omega-dimethyl-arginine <=> CO2 + Succinate + Formaldehyde + Cytochrome-c-N-O-methyl-arginines (rxn59080)
- O2 + H+ + Caffeine + NADH-P-OR-NOP <=> H2O + Formaldehyde + Theophylline + NAD-P-OR-NOP (rxn59390)
- O2 + 2 H+ + Diuron + 2 Reduced-ferredoxins <=> H2O + Formaldehyde + 2 Oxidized-ferredoxins + 3-(3,4-dichlorophenyl)-1-methylurea (rxn59425)
- O2 + 2 H+ + Chlorotoluron + 2 Reduced-ferredoxins <=> H2O + Formaldehyde + 2 Oxidized-ferredoxins + 3-(3-chloro-4-methylphenyl)-1-methylurea (rxn59614)
- O2 + 2-Oxoglutarate + Cytochrome-c-N-O-methyl-arginines <=> CO2 + Succinate + Formaldehyde + Protein-L-Arginines (rxn59981)
- O2 + Deoxypodophyllotoxin + Reduced flavin <=> H2O + Formaldehyde + H+ + 4'-Demethyldeoxypodophyllotoxin + Flavin (rxn60205)
- O2 + 2 H+ + Fluometuron + 2 Reduced-ferredoxins <=> H2O + Formaldehyde + 2 Oxidized-ferredoxins + 3-[3-(trifluoromethyl)phenyl]-1-methylurea (rxn60219)
- Methanol + a mycofactocinone <=> Formaldehyde + a mycofactocinol (rxn60297)
- H2O + Protein N6,N6-dimethyl-L-lysine + Acceptor <=> Formaldehyde + CPD-8581 + Donor-H2 (rxn60354)
- O2 + 2 H+ + Dosanex + 2 Reduced-ferredoxins <=> H2O + Formaldehyde + 2 Oxidized-ferredoxins + 3-(3-chloro-4-methoxylphenyl)-1-methylurea (rxn60379)
- O2 + 2 H+ + 2 Reduced-ferredoxins + a 1,1-dimethyl-3-phenylurea <=> H2O + Formaldehyde + 2 Oxidized-ferredoxins + a 1-methyl-3-phenylurea (rxn60690)
- O2 + 2-Oxoglutarate + N3-Methylcytosine-32-tRNA-Sers <=> CO2 + Succinate + Formaldehyde + H+ + 16S-rRNA-cytidine1402 (rxn60729)
Consumed in:
- Formaldehyde + 2 H+ + 2 Cl- => H2O + Dichloromethane (rxn00428, EC 4.5.1.3)
- H2O + NAD + Formaldehyde => NADH + Formate + 2 H+ (rxn00429, EC 1.2.1.46)
- H2O + 2 Formaldehyde => Formate + H+ + Methanol (rxn00435, EC 1.2.98.1, 1.2.99.4)
- Formaldehyde + D-Xylulose5-phosphate <=> Glyceraldehyde3-phosphate + Glycerone (rxn01048, EC 2.2.1.3)
- Formaldehyde + 2 H+ + Cl- + HBr => H2O + Bromochloromethane (rxn02515, EC 3.8.1.1)
- NAD + Formaldehyde + Mycothiol <=> NADH + H+ + S-Formylmycothiol (rxn03618, EC 1.2.1.-, 1.2.1.66)
- Formaldehyde + D-Ribulose5-phosphate <=> D-arabino-6-Phospho-hex-3-ulose (rxn03643, EC 4.1.2.43)
- Formaldehyde + 2-(1,2-Dihydroxyethyl)-TPP <=> TPP + Glycerone (rxn04677, EC 2.2.1.3)
- GSH + Formaldehyde <=> S-(Hydroxymethyl)glutathione (rxn04791, EC 4.4.1.22)
- Formaldehyde + H4MPT <=> H2O + 5,10-Methylenetetrahydromethanopterin (rxn07847, EC 4.2.1.147, 4.3.-.-)
- GSH + Formaldehyde <=> hydroxymethylglutathione (rxn08463)
- NAD + GSH + Formaldehyde <=> NADH + H+ + S-Formylglutathione (rxn09567, EC 1.2.1.1)
- H2O + Formaldehyde + Morphine + Oxidized flavoprotein <=> O2 + Codeine + Reduced flavoprotein (rxn11992, EC 1.14.14.1)
- Formaldehyde + Tetrahydrofolate <=> H2O + 5-10-Methylenetetrahydrofolate (rxn12217)
- O2 + 2 Formaldehyde + 2 Cytochrome c2+ <=> 2 Formate + 2 H+ + 2 Cytochrome c (rxn12745, EC 1.1.99.8)
- Pyruvate + Formaldehyde + H+ => CO2 + Acetol (rxn20837)
- Formaldehyde + Mycothiol => S-(Hydroxymethyl)mycothiol (rxn24178)
- Formaldehyde + H+ + 4-hydroxy-5-methyl-3-2H-furanone => H2O + (2E)-ethylidene-4-hydroxy-5-methyl-3(2H)-furanone (rxn25664)
- Formaldehyde + 2 H+ + Nornicotine => H2O + Nicotine (rxn26778)
- NAD + Formaldehyde => NADH + Formate (rxn30668)
- Formaldehyde + BSH => S-(hydroxymethyl)bacillithiol (rxn42075)
- Formaldehyde + H+ + 2 4-coumarinol <=> H2O + Dicumarol (rxn42375)
- Formaldehyde + THF-GLU-N <=> H2O (rxn45552)
- Formaldehyde + Methanamine + NO => H2O + Dimethylnitrosamine (rxn47276)
- H2O2 + Formaldehyde + Dimethylglycine => H2O + O2 + BET (rxn52143)
- NADPH + Formaldehyde + H+ + dUMP => H2O + NADP + dTMP (rxn56498)
- H2O + Formaldehyde + 2 Oxidized-ferredoxins <=> Formate + 3 H+ + 2 Reduced-ferredoxins (rxn57408)
- Formaldehyde + H+ + Hydroxypyruvate => CO2 + Glycerone (rxn57467)
- H2O + Formaldehyde + a mycofactocinone <=> Formate + H+ + a mycofactocinol (rxn60260)
- Formaldehyde + 3-methyl-2-(2-phenylethyl)quinazolin-4-one => (3S)-4-methyl-3-(2-phenylethyl)-1,3-dihydro-1,4-benzodiazepine-2,5-dione (rxn60430)